Curated chemical-gene interactions, Comparative Toxicogenomics Database
Organism: organism not stated

Effects on cell and tissue processes:
- the compound results in increased linoleic acid metabolic process (PMID 25920575)
- [the compound results in increased linoleic acid metabolic process] which results in increased abundance of linoleic acid hydroperoxide (PMID 25920575)

Compound: iron bleomycin (MeSH C023503)
